UxuR2 regulon
Bordetella avium 197N, RegPrecise 3

Biological process: Glucuronate utilization; Galacturonate utilization
Regulator family: GntR/Others
Regulator locus tag: BAV1879
Regulog: UxuR2 - Alcaligenaceae
Regulator type: Transcription factor
Size: 2 genes in 1 operons
Method: comparative genomics reconstruction; positions are relative to the first gene's start codon

Regulated operons:
- uxuR2-ilvG. Site: CCAGTGGCCTGACCACTGA at -40 (score 4.6). Genes: uxuR2 (BAV1879): Predicted transcriptional regulator for glucuronate/galacturonate utilization, GntR family; ilvG (BAV1880): COG0028: Thiamine pyrophosphate-requiring enzymes/acetolactate synthase large subunit.
